ST6GALNAC4 (Homo sapiens): relations recorded in Comparative Toxicogenomics Database
Gene-to-gene relations here were derived automatically, often by joining two papers through a shared chemical. They need not mean that one gene acts on the other.

ST6GALNAC4 has its expression controlled by INS [PMID 28628672]; PPARA [PMID 19710929].
ST6GALNAC4 is affected by 2,3-dimethoxynaphthalene-1,4-dione [PMID 17547211]; 3-isobutyl-1-methyl-7H-xanthine [PMID 28628672]; 4,4'-sulfonyldiphenol [PMID 28628672]; Arsenic Trioxide [PMID 17547211]; N(alpha)-methyl-L-tryptophan [PMID 31054353]; acrylamide [PMID 32763439]; antimony(0) [PMID 17547211]; benzo[a]pyrene [PMID 27901495, 30157460]; beta-naphthoflavone [PMID 19737606]; bisphenol A [PMID 30903817]; cobalt dichloride [PMID 19376846]; cyclosporin A [PMID 20106945, 25562108, 27989131]; dexamethasone [PMID 28628672]; dipotassium bis[mu-tartrato(4-)]diantimonate(2-) trihydrate [PMID 17547211]; formaldehyde [PMID 23649840, 27905399]; fulvestrant [PMID 31601247]; indometacin [PMID 28628672]; isotretinoin [PMID 20436886]; methyl methanesulfonate [PMID 23649840]; nickel dichloride [PMID 17547211]; pirinixic acid [PMID 19710929]; rotenone [PMID 29955902]; sodium arsenite [PMID 20371982]; triclosan [PMID 30510588]; tunicamycin [PMID 22378314].
ST6GALNAC4 is affected by valproic acid [PMID 21427059, 29154799].